Text mining of the figure suggests these Homo sapiens genes: SIRT1, IGF1, MTOR
Text mining of the figure suggests these Mus musculus genes: Sirt1, Crm, Mtor

Caption: The proposed mechanism of caloric restriction (CR) impacts frailty. CR may reduce the risk of frailty and associated adverse outcomes by activating the AMPK and SIRT1 pathways, inhibiting the IGF-1 and mTOR signaling and ferroptosis, and reducing the inflammation mediated by NF-KB pathways. CR-induced SIRT1 activation may upregulate AMPK and suppress NF-κB and mTOR activity. CR and metformin may attenuate ferroptosis by activating the AMPK pathway and improving frailty. AMPK, adenosine 5′-monophosphate (AMP)-activated protein kinase; CR, caloric restriction; CRMs, caloric restriction mimetics; FOXO, forkhead box O; IGF-1, insulin-like growth factor-1; mTOR, mammalian target of rapamycin; NF-κB, nuclear factor-κB; SIRT1, silent mating-type information regulation 2 homolog 1.
Paper: Caloric Restriction May Help Delay the Onset of Frailty and Support Frailty Management. Pan Liu, et al. Front Nutr. 2021;8:731356. PMC8450361, F1
Pathway figure: Caloric Restriction May Help Delay the Onset of Frailty and Support Frailty Management
